Relations of Homo sapiens RN7SL197P in Comparative Toxicogenomics Database, through Pathway Commons

RN7SL197P is affected by testosterone [PMID 33359661].